Type: peptide

Targets:
1. CXCR1 [CXCR1] (agonist, full agonist; pKi 7.0; human; PMID 9692902)
2. CXCR2 [CXCR2] (agonist, full agonist; pKd 7.0; human; PMID 9692902)

Ligand: CXCL6